CSF2+CSF2RA+CSF2RB
Organism: Homo sapiens

Ligands in cell-cell communication lists:
- CSF2 (Granulocyte-macrophage colony-stimulating factor): listed by CellPhoneDB (via LIANA), OmniPath ligrecextra